Reactions recorded in BMDB (Bos taurus)

DG(18:1(11Z)/18:3(6Z,9Z,12Z)/0:0) + Erucoyl-CoA => TG(18:1(11Z)/18:3(6Z,9Z,12Z)/22:1(13Z)) + Coenzyme A; enzyme: diacylglycerol o-acyltransferase 1
DG(18:1(11Z)/18:3(6Z,9Z,12Z)/0:0) + Clupanodonyl CoA => TG(18:1(11Z)/18:3(6Z,9Z,12Z)/22:5(7Z,10Z,13Z,16Z,19Z)) + Coenzyme A; enzyme: diacylglycerol o-acyltransferase 1
DG(18:1(11Z)/18:3(9Z,12Z,15Z)/0:0) + Eicosanoyl-CoA => TG(18:1(11Z)/18:3(9Z,12Z,15Z)/20:0) + Coenzyme A; enzyme: diacylglycerol o-acyltransferase 1
DG(18:1(11Z)/18:3(9Z,12Z,15Z)/0:0) + Gondoyl-CoA => TG(18:1(11Z)/18:3(9Z,12Z,15Z)/20:1(11Z)) + Coenzyme A; enzyme: diacylglycerol o-acyltransferase 1
DG(18:1(11Z)/18:3(9Z,12Z,15Z)/0:0) + 5Z,8Z,11Z,14Z-eicosatetraenonyl-CoA => TG(18:1(11Z)/18:3(9Z,12Z,15Z)/20:4(5Z,8Z,11Z,14Z)) + Coenzyme A; enzyme: diacylglycerol o-acyltransferase 1
DG(18:1(11Z)/18:3(9Z,12Z,15Z)/0:0) + Docosanoyl-CoA => TG(18:1(11Z)/18:3(9Z,12Z,15Z)/22:0) + Coenzyme A; enzyme: diacylglycerol o-acyltransferase 1
DG(18:1(11Z)/18:3(9Z,12Z,15Z)/0:0) + Erucoyl-CoA => TG(18:1(11Z)/18:3(9Z,12Z,15Z)/22:1(13Z)) + Coenzyme A; enzyme: diacylglycerol o-acyltransferase 1
DG(18:1(11Z)/18:3(9Z,12Z,15Z)/0:0) + Clupanodonyl CoA => TG(18:1(11Z)/18:3(9Z,12Z,15Z)/22:5(7Z,10Z,13Z,16Z,19Z)) + Coenzyme A; enzyme: diacylglycerol o-acyltransferase 1
DG(18:1(11Z)/18:4(6Z,9Z,12Z,15Z)/0:0) + Gondoyl-CoA => TG(18:1(11Z)/18:4(6Z,9Z,12Z,15Z)/20:1(11Z)) + Coenzyme A; enzyme: diacylglycerol o-acyltransferase 1
DG(18:1(11Z)/18:4(6Z,9Z,12Z,15Z)/0:0) + 5Z,8Z,11Z,14Z-eicosatetraenonyl-CoA => TG(18:1(11Z)/18:4(6Z,9Z,12Z,15Z)/20:4(5Z,8Z,11Z,14Z)) + Coenzyme A; enzyme: diacylglycerol o-acyltransferase 1
DG(18:1(11Z)/18:4(6Z,9Z,12Z,15Z)/0:0) + Erucoyl-CoA => TG(18:1(11Z)/18:4(6Z,9Z,12Z,15Z)/22:1(13Z)) + Coenzyme A; enzyme: diacylglycerol o-acyltransferase 1
DG(18:1(11Z)/18:4(6Z,9Z,12Z,15Z)/0:0) + Clupanodonyl CoA => TG(18:1(11Z)/18:4(6Z,9Z,12Z,15Z)/22:5(7Z,10Z,13Z,16Z,19Z)) + Coenzyme A; enzyme: diacylglycerol o-acyltransferase 1
DG(18:1(11Z)/20:0/0:0) + Eicosanoyl-CoA => TG(18:1(11Z)/20:0/20:0) + Coenzyme A; enzyme: diacylglycerol o-acyltransferase 1
DG(18:1(11Z)/20:0/0:0) + Gondoyl-CoA => TG(18:1(11Z)/20:0/20:1(11Z)) + Coenzyme A; enzyme: diacylglycerol o-acyltransferase 1
DG(18:1(11Z)/20:0/0:0) + 5Z,8Z,11Z,14Z-eicosatetraenonyl-CoA => TG(18:1(11Z)/20:0/20:4(5Z,8Z,11Z,14Z)) + Coenzyme A; enzyme: diacylglycerol o-acyltransferase 1
DG(18:1(11Z)/20:0/0:0) + Docosanoyl-CoA => TG(18:1(11Z)/20:0/22:0) + Coenzyme A; enzyme: diacylglycerol o-acyltransferase 1
DG(18:1(11Z)/20:0/0:0) + Erucoyl-CoA => TG(18:1(11Z)/20:0/22:1(13Z)) + Coenzyme A; enzyme: diacylglycerol o-acyltransferase 1
DG(18:1(11Z)/20:0/0:0) + Clupanodonyl CoA => TG(18:1(11Z)/20:0/22:5(7Z,10Z,13Z,16Z,19Z)) + Coenzyme A; enzyme: diacylglycerol o-acyltransferase 1
DG(18:1(11Z)/20:1(11Z)/0:0) + Gondoyl-CoA => TG(18:1(11Z)/20:1(11Z)/20:1(11Z)) + Coenzyme A; enzyme: diacylglycerol o-acyltransferase 1
DG(18:1(11Z)/20:1(11Z)/0:0) + 5Z,8Z,11Z,14Z-eicosatetraenonyl-CoA => TG(18:1(11Z)/20:1(11Z)/20:4(5Z,8Z,11Z,14Z)) + Coenzyme A; enzyme: diacylglycerol o-acyltransferase 1
DG(18:1(11Z)/20:1(11Z)/0:0) + Docosanoyl-CoA => TG(18:1(11Z)/20:1(11Z)/22:0) + Coenzyme A; enzyme: diacylglycerol o-acyltransferase 1
DG(18:1(11Z)/20:1(11Z)/0:0) + Erucoyl-CoA => TG(18:1(11Z)/20:1(11Z)/22:1(13Z)) + Coenzyme A; enzyme: diacylglycerol o-acyltransferase 1
DG(18:1(11Z)/20:1(11Z)/0:0) + Clupanodonyl CoA => TG(18:1(11Z)/20:1(11Z)/22:5(7Z,10Z,13Z,16Z,19Z)) + Coenzyme A; enzyme: diacylglycerol o-acyltransferase 1
DG(18:1(11Z)/20:2(11Z,14Z)/0:0) + 5Z,8Z,11Z,14Z-eicosatetraenonyl-CoA => TG(18:1(11Z)/20:2n6/20:4(5Z,8Z,11Z,14Z)) + Coenzyme A; enzyme: diacylglycerol o-acyltransferase 1
DG(18:1(11Z)/20:2(11Z,14Z)/0:0) + Erucoyl-CoA => TG(18:1(11Z)/20:2n6/22:1(13Z)) + Coenzyme A; enzyme: diacylglycerol o-acyltransferase 1
DG(18:1(11Z)/20:2(11Z,14Z)/0:0) + Clupanodonyl CoA => TG(18:1(11Z)/20:2n6/22:5(7Z,10Z,13Z,16Z,19Z)) + Coenzyme A; enzyme: diacylglycerol o-acyltransferase 1
DG(18:1(11Z)/20:3(5Z,8Z,11Z)/0:0) + 5Z,8Z,11Z,14Z-eicosatetraenonyl-CoA => TG(18:1(11Z)/20:3(5Z,8Z,11Z)/20:4(5Z,8Z,11Z,14Z)) + Coenzyme A; enzyme: diacylglycerol o-acyltransferase 1
DG(18:1(11Z)/20:3(5Z,8Z,11Z)/0:0) + Erucoyl-CoA => TG(18:1(11Z)/20:3(5Z,8Z,11Z)/22:1(13Z)) + Coenzyme A; enzyme: diacylglycerol o-acyltransferase 1
DG(18:1(11Z)/20:3(5Z,8Z,11Z)/0:0) + Clupanodonyl CoA => TG(18:1(11Z)/20:3(5Z,8Z,11Z)/22:5(7Z,10Z,13Z,16Z,19Z)) + Coenzyme A; enzyme: diacylglycerol o-acyltransferase 1
DG(18:1(11Z)/20:3(8Z,11Z,14Z)/0:0) + 5Z,8Z,11Z,14Z-eicosatetraenonyl-CoA => TG(18:1(11Z)/20:3n6/20:4(5Z,8Z,11Z,14Z)) + Coenzyme A; enzyme: diacylglycerol o-acyltransferase 1
DG(18:1(11Z)/20:3(8Z,11Z,14Z)/0:0) + Erucoyl-CoA => TG(18:1(11Z)/20:3n6/22:1(13Z)) + Coenzyme A; enzyme: diacylglycerol o-acyltransferase 1
DG(18:1(11Z)/20:3(8Z,11Z,14Z)/0:0) + Clupanodonyl CoA => TG(18:1(11Z)/20:3n6/22:5(7Z,10Z,13Z,16Z,19Z)) + Coenzyme A; enzyme: diacylglycerol o-acyltransferase 1
DG(18:1(11Z)/20:4(5Z,8Z,11Z,14Z)/0:0) + 5Z,8Z,11Z,14Z-eicosatetraenonyl-CoA => TG(18:1(11Z)/20:4(5Z,8Z,11Z,14Z)/20:4(5Z,8Z,11Z,14Z)) + Coenzyme A; enzyme: diacylglycerol o-acyltransferase 1
DG(18:1(11Z)/20:4(5Z,8Z,11Z,14Z)/0:0) + Erucoyl-CoA => TG(18:1(11Z)/20:4(5Z,8Z,11Z,14Z)/22:1(13Z)) + Coenzyme A; enzyme: diacylglycerol o-acyltransferase 1
DG(18:1(11Z)/20:4(5Z,8Z,11Z,14Z)/0:0) + Clupanodonyl CoA => TG(18:1(11Z)/20:4(5Z,8Z,11Z,14Z)/22:5(7Z,10Z,13Z,16Z,19Z)) + Coenzyme A; enzyme: diacylglycerol o-acyltransferase 1
DG(18:1(11Z)/20:4(8Z,11Z,14Z,17Z)/0:0) + Erucoyl-CoA => TG(18:1(11Z)/20:4(8Z,11Z,14Z,17Z)/22:1(13Z)) + Coenzyme A; enzyme: diacylglycerol o-acyltransferase 1
DG(18:1(11Z)/20:4(8Z,11Z,14Z,17Z)/0:0) + Clupanodonyl CoA => TG(18:1(11Z)/20:4(8Z,11Z,14Z,17Z)/22:5(7Z,10Z,13Z,16Z,19Z)) + Coenzyme A; enzyme: diacylglycerol o-acyltransferase 1
DG(18:1(11Z)/20:5(5Z,8Z,11Z,14Z,17Z)/0:0) + Erucoyl-CoA => TG(18:1(11Z)/20:5(5Z,8Z,11Z,14Z,17Z)/22:1(13Z)) + Coenzyme A; enzyme: diacylglycerol o-acyltransferase 1
DG(18:1(11Z)/20:5(5Z,8Z,11Z,14Z,17Z)/0:0) + Clupanodonyl CoA => TG(18:1(11Z)/20:5(5Z,8Z,11Z,14Z,17Z)/22:5(7Z,10Z,13Z,16Z,19Z)) + Coenzyme A; enzyme: diacylglycerol o-acyltransferase 1
DG(18:1(11Z)/22:0/0:0) + Docosanoyl-CoA => TG(18:1(11Z)/22:0/22:0) + Coenzyme A; enzyme: diacylglycerol o-acyltransferase 1
DG(18:1(11Z)/22:0/0:0) + Erucoyl-CoA => TG(18:1(11Z)/22:0/22:1(13Z)) + Coenzyme A; enzyme: diacylglycerol o-acyltransferase 1
DG(18:1(11Z)/22:0/0:0) + Clupanodonyl CoA => TG(18:1(11Z)/22:0/22:5(7Z,10Z,13Z,16Z,19Z)) + Coenzyme A; enzyme: diacylglycerol o-acyltransferase 1
DG(18:1(11Z)/22:1(13Z)/0:0) + Erucoyl-CoA => TG(18:1(11Z)/22:1(13Z)/22:1(13Z)) + Coenzyme A; enzyme: diacylglycerol o-acyltransferase 1
DG(18:1(11Z)/22:1(13Z)/0:0) + Clupanodonyl CoA => TG(18:1(11Z)/22:1(13Z)/22:5(7Z,10Z,13Z,16Z,19Z)) + Coenzyme A; enzyme: diacylglycerol o-acyltransferase 1
DG(18:1(11Z)/22:2(13Z,16Z)/0:0) + Clupanodonyl CoA => TG(18:1(11Z)/22:2(13Z,16Z)/22:5(7Z,10Z,13Z,16Z,19Z)) + Coenzyme A; enzyme: diacylglycerol o-acyltransferase 1
DG(18:1(11Z)/22:4(7Z,10Z,13Z,16Z)/0:0) + Clupanodonyl CoA => TG(18:1(11Z)/22:4(7Z,10Z,13Z,16Z)/22:5(7Z,10Z,13Z,16Z,19Z)) + Coenzyme A; enzyme: diacylglycerol o-acyltransferase 1
DG(18:1(11Z)/22:5(4Z,7Z,10Z,13Z,16Z)/0:0) + Clupanodonyl CoA => TG(18:1(11Z)/22:5(4Z,7Z,10Z,13Z,16Z)/22:5(7Z,10Z,13Z,16Z,19Z)) + Coenzyme A; enzyme: diacylglycerol o-acyltransferase 1
DG(18:1(11Z)/22:5(7Z,10Z,13Z,16Z,19Z)/0:0) + Clupanodonyl CoA => TG(18:1(11Z)/22:5(7Z,10Z,13Z,16Z,19Z)/22:5(7Z,10Z,13Z,16Z,19Z)) + Coenzyme A; enzyme: diacylglycerol o-acyltransferase 1
DG(18:1(9Z)/18:1(9Z)/0:0) + Oleoyl-CoA => TG(18:1(9Z)/18:1(9Z)/18:1(9Z))[iso] + Coenzyme A; enzyme: diacylglycerol o-acyltransferase 1
DG(18:1(9Z)/18:1(9Z)/0:0) + Gamma-linolenoyl-CoA => TG(18:1(9Z)/18:1(9Z)/18:3(6Z,9Z,12Z))[iso3] + Coenzyme A; enzyme: diacylglycerol o-acyltransferase 1
DG(18:1(9Z)/18:1(9Z)/0:0) + Eicosanoyl-CoA => TG(18:1(9Z)/18:1(9Z)/20:0) + Coenzyme A; enzyme: diacylglycerol o-acyltransferase 1
DG(18:1(9Z)/18:1(9Z)/0:0) + Gondoyl-CoA => TG(18:1(9Z)/18:1(9Z)/20:1(11Z)) + Coenzyme A; enzyme: diacylglycerol o-acyltransferase 1
DG(18:1(9Z)/18:1(9Z)/0:0) + 5Z,8Z,11Z,14Z-eicosatetraenonyl-CoA => TG(18:1(9Z)/18:1(9Z)/20:4(5Z,8Z,11Z,14Z)) + Coenzyme A; enzyme: diacylglycerol o-acyltransferase 1
DG(18:1(9Z)/18:1(9Z)/0:0) + Docosanoyl-CoA => TG(18:1(9Z)/18:1(9Z)/22:0) + Coenzyme A; enzyme: diacylglycerol o-acyltransferase 1
DG(18:1(9Z)/18:1(9Z)/0:0) + Erucoyl-CoA => TG(18:1(9Z)/18:1(9Z)/22:1(13Z)) + Coenzyme A; enzyme: diacylglycerol o-acyltransferase 1
DG(18:1(9Z)/18:1(9Z)/0:0) + Clupanodonyl CoA => TG(18:1(9Z)/18:1(9Z)/22:5(7Z,10Z,13Z,16Z,19Z)) + Coenzyme A; enzyme: diacylglycerol o-acyltransferase 1
DG(18:1(9Z)/18:2(9Z,12Z)/0:0) + Gamma-linolenoyl-CoA => TG(18:1(9Z)/18:2(9Z,12Z)/18:3(6Z,9Z,12Z))[iso6] + Coenzyme A; enzyme: diacylglycerol o-acyltransferase 1
DG(18:1(9Z)/18:2(9Z,12Z)/0:0) + Eicosanoyl-CoA => TG(18:1(9Z)/18:2(9Z,12Z)/20:0) + Coenzyme A; enzyme: diacylglycerol o-acyltransferase 1
DG(18:1(9Z)/18:2(9Z,12Z)/0:0) + Gondoyl-CoA => TG(18:1(9Z)/18:2(9Z,12Z)/20:1(11Z)) + Coenzyme A; enzyme: diacylglycerol o-acyltransferase 1
DG(18:1(9Z)/18:2(9Z,12Z)/0:0) + 5Z,8Z,11Z,14Z-eicosatetraenonyl-CoA => TG(18:1(9Z)/18:2(9Z,12Z)/20:4(5Z,8Z,11Z,14Z)) + Coenzyme A; enzyme: diacylglycerol o-acyltransferase 1